Neurotoxins
Mus musculus, Comparative Toxicogenomics Database, MeSH D009498

Effects on cell and tissue processes:
- Neurotoxins affects regulation of neuronal action potential, in Sciatic Nerve (PMID 33631299)
